C09804 (cpd19098) in ModelSEED biochemistry

formula C10H16O2, charge 0, mass 168.0; SMILES CC1=CO[C@@H](O)[C@H]2[C@@H]1CC[C@@H]2C; InChIKey OJGPEAXUHQRLNC-JZKKDOLYSA-N

Synonyms: (+)-cis-trans-nepetalactol; (+)-iridodial lactol; (1R)-(+)-cis,trans-nepetalactol; (1R,4aS,7S,7aR)-4,7-dimethyl-1,4a,5,6,7,7a-hexahydrocyclopenta[c]pyran-1-ol; (1R,4aS,7S,7aR)-nepetalactol; cis-trans-Iridodial lactol; cis-trans-Nepetalactol

KEGG C09804; MetaCyc CPD-22523; ChEBI 26

Consumed in:
- 3 O2 + C09804 + 3 reduced [NADPH--hemoprotein reductase] <=> 4 H2O + 4 H+ + 7-deoxyloganetate + 3 oxidized [NADPH--hemoprotein reductase] (rxn54312)
- O2 + C09804 + reduced [NADPH--hemoprotein reductase] <=> H2O + H+ + 7-deoxyloganetic alcohol + oxidized [NADPH--hemoprotein reductase] (rxn54313)